# Dishevelled segment polarity proteins
Organism: Homo sapiens
Source: HGNC, mainclass

Members (4):
DIXDC1, DVL1, DVL2, DVL3